# Perisylvian syndrome
Organism: Homo sapiens
Source: DisGeNet, disease

Members (3):
ADGRG1, PI4KA, SRPX2